Organism: Homo sapiens

Regulation collected from pathway and interaction resources:
1. hsa-miR-195-5p targets the mRNA of [this gene product] [miRTarBase; PMID 22217655]

Intercellular roles and location: intracellular

Target: TBCCD1
Identifier: Q9NVR7
Protein name: TBCC domain-containing protein 1